# malonyl-CoA:4-coumaroyl-CoA malonyltransferase (cyclizing)
KEGG reaction R01614

Equation:
3 Malonyl-CoA + p-Coumaroyl-CoA <=> 4 CoA + Resveratrol + 4 CO2

Compounds:
* CoA (C00010, C21H36N7O16P3S)
* CO2 (C00011, CO2)
* Malonyl-CoA (C00083, C24H38N7O19P3S)
* p-Coumaroyl-CoA (C00223, C30H42N7O18P3S)
* Resveratrol (C03582, C14H12O3)

Substrate-product pairs:
* CoA / Malonyl-CoA (RC00004)
* CoA / p-Coumaroyl-CoA (RC00004)
* p-Coumaroyl-CoA / Resveratrol (RC02855)

Pathways:
* Stilbenoid, diarylheptanoid and gingerol biosynthesis (map00945)
* Biosynthesis of secondary metabolites (map01110)

Enzymes:
* trihydroxystilbene synthase (EC 2.3.1.95)

Orthologs:
* stilbene synthase (ST, K13232)

Comment:
* multi-step reaction

Cross-references:
* RHEA: 11939
